Pathway figure: Indole metabolites induce neuroinflammation through the AHR and NTS pathways
Paper: Microbiota metabolites affect sleep as drivers of brain-gut communication (Review). Hanxing Cheng, et al. Int J Mol Med. 2025 Sep;56(3). PMC12236747, F3
Text mining of the figure suggests these Homo sapiens genes: AHR, TGFA, NTS, IFNAR1, VEGFB, FLT1, SOCS2, BDNF

Caption: Indole metabolites induce neuroinflammation through the AHR and NTS pathways. Gut microbiota metabolites derived from tryptophan can transmit signals through the AHR in microglia, activate TGF-α, and then exert neuroprotective effects via the ErbB1 receptor in astrocytes. They can also inhibit VEGF-β, thereby suppressing the neuroinflammation caused by the activation of Flt-1. Moreover, IFN-I-signaling in astrocytes collaborates with TPH microbial metabolites to co-activate the AHR, inducing the expression of Socs2, which in turn inhibits the activation of NF-κB and alleviates inflammation. Meanwhile, these metabolites can bidirectionally regulate the release of the appetite hormone GLP-1, enhance BDNF in the brain, and send signals to the brain circuits and the nucleus tractus solitarius. Figure support was provided by Figdraw. AHR, aryl hydrocarbon receptor; TGF-α, transforming growth factor-α; ErbB1, epidermal growth factor; VEGF-β, vascular endothelial growth factor-β; Flt-1, Fms-like tyrosine kinase 1; IFN-I, type I interferon; TPH, tryptophan hydroxylase; Socs2, suppressor of cytokine signaling 2; NF-κB, nuclear factor-κB; GLP-1, glucagon-like peptide-1; BDNF, brain-derived neurotrophic factor; NTS, nucleus tractus solitarius; CNS, central nervous system; IAA, indole-3-acetic acid; IS, indoxyl sulfate; IPA, indole-3-propionic acid; I3A, indole-3-aldehyde; IAld, Indole-3-acetaldehyde; I3S, indole-3-sulfonic acid; L cell, Enteroendocrine L cells
